Caption: This is one of the canonical pathways that contains statistically significantly more genes than expected by chance in the group of 114 genes with RPE-specific expression. This figure shows the proteins corresponding to the overrepresented genes. Colored symbols indicate their presence among the 114 genes with RPE-specific expression, uncolored genes are added by the software to form pathways. Solid lines between molecules indicate direct physical relationships between molecules (such as regulating and interacting protein domains); dotted lines indicate indirect functional relationships (such as co-regulation of expression of both genes in cell lines).
Paper: A New Strategy to Identify and Annotate Human RPE-Specific Gene Expression. Judith C. Booij, et al. PLoS One. 2010;5(5):e9341. PMC2866542, F6
Pathway figure: A New Strategy to Identify and Annotate Human RPE-Specific Gene Expression
